MNXR193843: reaction in the MetaNetX namespace

Reaction: (3-amino-4-hydroxyphenyl)arsonous acid (MNXM1132872) + 3 Acceptor (MNXM8975) + 2 H2O (WATER) = 3 a reduced two electron carrier (MNXM36) + roxarsone (III) (MNXM819596)
Not balanced or not checked.
Compounds:
- (3-amino-4-hydroxyphenyl)arsonous acid (MNXM1132872; metacycM:CPD-24365), C6H8AsNO3, charge 0, SMILES NC1=C(O)C=CC([As](O)O)=C1
- Acceptor (MNXM8975; keggC:C00028)
- H2O (WATER; mnx:WATER), H2O, charge 0, SMILES [H]O[H]
- a reduced two electron carrier (MNXM36; metacycM:Donor-H2), H4*, charge 0, SMILES [H][*]([H])([H])[H]
- roxarsone (III) (MNXM819596; chebi:231974), C6H5AsNO5, charge -1, SMILES O=[N+]([O-])C1=CC([As](O)O)=CC=C1[O-]
EC numbers: 1.7.99.M1

The same reaction in each source database:
- MetaCyc RXN-22354: roxarsone (III) + 3 a reduced two electron carrier + H+ => (3-amino-4-hydroxyphenyl)arsonous acid + 3 an oxidized electron carrier + 2 H2O
